Orm family protein
KEGG ortholog K28680
Symbol: ORMDL, ORM

Pathways
* Sphingolipid signaling pathway (map04071)

Genes in model organisms
* Homo sapiens (human): ORMDL2, ORMDL1, ORMDL3
* Arabidopsis thaliana (thale cress): AT1G01230, AT5G42000
